Primary bile acid biosynthesis in Kluyveromyces lactis NRRL Y-1140
Subsystem of OptFlux repository model iOD907, a genome-scale metabolic model of Kluyveromyces lactis NRRL Y-1140. It holds 2 reactions and 2 genes.

- C05448 3alpha,7alpha,24-Trihydroxy-5beta-cholestanoyl-CoA + C00003 NAD+ <=> C05449 3alpha,7alpha-Dihydroxy-5beta-24-oxocholestanoyl-CoA + C00004 NADH + C00080 H+ in the cytoplasmic. R04810 C3 (3alpha,7alpha,24-Trihydroxy-5beta-cholestanoyl-CoA+NAD+<=>3alpha,7alpha-Dihydroxy-5beta-24-oxocholestanoyl-CoA+NADH+H+) (EC 1.1.1.35), encoded by FOX2_KLULA_KLLA0E13817g or IFA38_KLLA0B09812g. KEGG R04810.
- C00003 NAD+ + C05450 3alpha,7alpha,12alpha,24-Tetrahydroxy-5beta-cholestanoyl-CoA <=> C00004 NADH + C05467 3alpha,7alpha,12alpha-Trihydroxy-5beta-24-oxocholestanoyl-CoA + C00080 H+ in the cytoplasmic. R04812 C3 (3alpha,7alpha,12alpha,24-Tetrahydroxy-5beta-cholestanoyl-CoA+NAD+<=>3alpha,7alpha,12alpha-Trihydroxy-5beta-24-oxocholestanoyl-CoA+NADH+H+) (EC 1.1.1.35), encoded by FOX2_KLULA_KLLA0E13817g. KEGG R04812.

Genes: FOX2_KLULA_KLLA0E13817g, IFA38_KLLA0B09812g